Gene expression profile of epithelial–mesenchymal transition in tumours of patients with nonsmall cell lung cancer: the influence of COPD
Gene expression profile of epithelial–mesenchymal transition in tumours of patients with nonsmall cell lung cancer: the influence of COPD. Yingchen Xia, et al. ERJ Open Res. 2022 Jul;8(3):00105-2022. PMC9289374, F1

Epithelial–mesenchymal transition (EMT) pathway schematic diagram. SM...AD: mothers against decapentaplegic homolog; TF: transcription factors; P: phosphate group; ZEB: zinc finger E-box binding homeobox; CDH: cadherin; ICAM: intercellular adhesion molecule; MMP: matrix metalloproteinase.

Automatic matches of the figure's words to Homo sapiens gene names (unchecked): SMAD2, SMAD3, SMAD4, ZEB2, TWIST1, SNAI1, CDH1, MMP1, CDH2, ICAM1, MMP9
